Organism: Geobacter sulfurreducens (strain ATCC 51573 / DSM 12127 / PCA)

Sub-pathway: isopentenyl diphosphate from 1-deoxy-D-xylulose 5-phosphate
Step 1 of 6: 1-deoxy-D-xylulose 5-phosphate reductoisomerase, gene dxr (GSU1915), UniProt Q74BW4, EC 1.1.1.267
  1-deoxy-D-xylulose 5-phosphate + NADPH + H(+) => 2-C-methyl-D-erythritol 4-phosphate + NADP(+) [RHEA:13717]
  Cofactors: Mg(2+), Mn(2+)
  Function: Catalyzes the NADPH-dependent rearrangement and reduction of 1-deoxy-D-xylulose-5-phosphate (DXP) to 2-C-methyl-D-erythritol 4-phosphate (MEP).
  Evidence for the pathway: by sequence model
Step 2 of 6: 2-C-methyl-D-erythritol 4-phosphate cytidylyltransferase, gene ispD (GSU3368), UniProt Q746Z9, EC 2.7.7.60
  2-C-methyl-D-erythritol 4-phosphate + CTP + H(+) = 4-CDP-2-C-methyl-D-erythritol + diphosphate [RHEA:13429]
  Function: Catalyzes the formation of 4-diphosphocytidyl-2-C-methyl-D-erythritol from CTP and 2-C-methyl-D-erythritol 4-phosphate (MEP).
  Evidence for the pathway: by sequence model
Step 3 of 6: 4-diphosphocytidyl-2-C-methyl-D-erythritol kinase, gene ispE (GSU0660), UniProt Q74FE9, EC 2.7.1.148
  4-CDP-2-C-methyl-D-erythritol + ATP = 4-CDP-2-C-methyl-D-erythritol 2-phosphate + ADP + H(+) [RHEA:18437]
  Evidence for the pathway: by sequence model
Step 4 of 6: 2-C-methyl-D-erythritol 2,4-cyclodiphosphate synthase, gene ispF (GSU3367), UniProt Q747A0, EC 4.6.1.12
  4-CDP-2-C-methyl-D-erythritol 2-phosphate = 2-C-methyl-D-erythritol 2,4-cyclic diphosphate + CMP [RHEA:23864]
  Cofactors: a divalent metal cation
  Function: Involved in the biosynthesis of isopentenyl diphosphate (IPP) and dimethylallyl diphosphate (DMAPP), two major building blocks of isoprenoid compounds. Catalyzes the conversion of 4-diphosphocytidyl-2-C-methyl-D-erythritol 2-phosphate (CDP-ME2P) to 2-C-methyl-D-erythritol 2,4-cyclodiphosphate (ME-CPP) with a corresponding release of cytidine 5-monophosphate (CMP).
  Evidence for the pathway: by sequence model
Step 5 of 6: 4-hydroxy-3-methylbut-2-en-1-yl diphosphate synthase (flavodoxin), gene ispG (GSU1459), UniProt Q74D60, EC 1.17.7.3
  (2E)-4-hydroxy-3-methylbut-2-enyl diphosphate + oxidized [flavodoxin] + H2O + 2 H(+) = 2-C-methyl-D-erythritol 2,4-cyclic diphosphate + reduced [flavodoxin] [RHEA:43604]
  Cofactors: [4Fe-4S] cluster
  Evidence for the pathway: by sequence model
Step 6 of 6: 4-hydroxy-3-methylbut-2-enyl diphosphate reductase, gene ispH (GSU2604), UniProt Q749Y8, EC 1.17.7.4
  isopentenyl diphosphate + 2 oxidized [2Fe-2S]-[ferredoxin] + H2O = (2E)-4-hydroxy-3-methylbut-2-enyl diphosphate + 2 reduced [2Fe-2S]-[ferredoxin] + 2 H(+) [RHEA:24488]
  dimethylallyl diphosphate + 2 oxidized [2Fe-2S]-[ferredoxin] + H2O = (2E)-4-hydroxy-3-methylbut-2-enyl diphosphate + 2 reduced [2Fe-2S]-[ferredoxin] + 2 H(+) [RHEA:24825]
  Cofactors: [4Fe-4S] cluster
  Function: Catalyzes the conversion of 1-hydroxy-2-methyl-2-(E)-butenyl 4-diphosphate (HMBPP) into a mixture of isopentenyl diphosphate (IPP) and dimethylallyl diphosphate (DMAPP). Acts in the terminal step of the DOXP/MEP pathway for isoprenoid precursor biosynthesis.
  Evidence for the pathway: by sequence model

Pathway: isopentenyl diphosphate biosynthesis via DXP pathway (isoprenoid biosynthesis) in Geobacter sulfurreducens (strain ATCC 51573 / DSM 12127 / PCA).
